GALC (Homo sapiens): relations recorded in Recon X
The pairs below are inferred automatically from reactions and complexes. Any citations are for those, not for the pair itself.

GALC catalyses a step that follows the step catalysed by ARSA [PMID 235289, 239890, 1352993, 1670590, 1678251, 2562955 and 11 more]; ASAH1 [PMID 8281145, 8955159]; CTSA [PMID 39554, 1755850, 1794986, 1953646, 2111707, 3143362 and 7 more]; GALNS [PMID 39554, 1755850, 1794986, 1953646, 2111707, 3143362 and 7 more]; GLB1 [PMID 39554, 1755850, 1794986, 1953646, 2111707, 3143362 and 7 more]; NEU1 [PMID 39554, 1755850, 1794986, 1953646, 2111707, 3143362 and 7 more].
GALC catalyses a step that precedes the step catalysed by ASAH1 [PMID 2717620, 7601472, 7744740, 7852280, 8281145, 8399327 and 6 more].
GALC controls consumption of D-galactopyranose [PMID 8281145]; N-acyl-beta-D-galactosylsphingosine [PMID 7601472]; psychosine(1+) [PMID 8281145]; sphingosine(1+) [PMID 8281145].
GALC controls production of D-galactopyranose [PMID 7601472, 8281145]; N-acylsphingosine [PMID 7601472]; psychosine(1+) [PMID 8281145]; sphingosine(1+) [PMID 8281145].